Curated chemical-gene interactions, Comparative Toxicogenomics Database
Organism: Canis lupus familiaris

The compound results in increased expression of mRNA:
- ABCC1, ABCC2, MT1, MT2 (PMID 15590114)

The compound results in increased expression of protein:
- ABCC1, ABCC2 (PMID 15590114)

Interactions in context:
- ABCC1 protein affects the export of and results in decreased susceptibility to the compound (PMID 15590114)
- ABCC2 protein affects the export of and results in decreased susceptibility to the compound (PMID 15590114)

Compound: Mercuric Chloride (MeSH D008627)
